Type: protein
Organism: Homo sapiens

Targets:
- [this protein] up-regulates ARAF by binding. PMID 21779497
- [this protein] up-regulates BRAF by binding. PMID 7706312, PMID 18098337
- [this protein] up-regulates the activity of BRAF by binding. PMID 21779497
- [this protein] up-regulates the activity of PI3K (complex) by binding. PMID 8052307
- [this protein] up-regulates PIK3CA by binding. PMID 8052307
- [this protein] up-regulates the activity of PIK3CA by binding. PMID 8052307
- [this protein] up-regulates the activity of PIK3CB by binding. PMID 21779497
- [this protein] up-regulates PIK3CD by binding. PMID 21779497
- [this protein] up-regulates PIK3CG by binding. PMID 9727023, PMID 21779497
- [this protein] up-regulates RAF1 by binding. PMID 21779497, PMID 9020159
- [this protein] up-regulates the activity of GATA2 by phosphorylation at Ser192 (indirect). PMID 25056917
- [this protein] up-regulates the activity of JUN by phosphorylation at Ser63, Ser73. PMID 12169099, PMID 1749429

Regulator: HRAS
Identifier: P01112
Protein name: GTPase HRas